Organism: Oryza sativa subsp. indica (Rice)

Member: Peroxisomal (S)-2-hydroxy-acid oxidase GLO4, gene GLO4, UniProt B8B8K5, EC 1.1.3.15
  a (2S)-2-hydroxycarboxylate + O2 => a 2-oxocarboxylate + H2O2 [RHEA:16789]
  Cofactors: FMN
  Location: Peroxisome
  Evidence for the pathway: by similarity
Member: Stearoyl-[acyl-carrier-protein] 9-desaturase 1, chloroplastic, gene OsI_04666, UniProt B8A7A3, EC 1.14.19.2
  octadecanoyl-[ACP] + 2 reduced [2Fe-2S]-[ferredoxin] + O2 + 2 H(+) = (9Z)-octadecenoyl-[ACP] + 2 oxidized [2Fe-2S]-[ferredoxin] + 2 H2O [RHEA:11776]
  Cofactors: Fe(2+)
  Location: Plastid, chloroplast
  Function: Converts stearoyl-ACP to oleoyl-ACP by introduction of a cis double bond between carbons 9 and 10 of the acyl chain.
Member: Acyl-[acyl-carrier-protein] desaturase 3, chloroplastic, gene OsI_07337, UniProt B8AIC3, EC 1.14.19.-
  Cofactors: Fe(2+)
  Location: Plastid, chloroplast
  Function: Introduces a cis double bond in the acyl chain of an acyl-[acyl-carrier protein].
Member: Stearoyl-[acyl-carrier-protein] 9-desaturase 5, chloroplastic, gene OsI_15603, UniProt A2XSL4, EC 1.14.19.2
  octadecanoyl-[ACP] + 2 reduced [2Fe-2S]-[ferredoxin] + O2 + 2 H(+) = (9Z)-octadecenoyl-[ACP] + 2 oxidized [2Fe-2S]-[ferredoxin] + 2 H2O [RHEA:11776]
  Cofactors: Fe(2+)
  Location: Plastid, chloroplast
  Function: Converts stearoyl-ACP to oleoyl-ACP by introduction of a cis double bond between carbons 9 and 10 of the acyl chain.
Member: Acyl-[acyl-carrier-protein] desaturase 6, chloroplastic, gene OsI_28171, UniProt A2YS71, EC 1.14.19.-
  Cofactors: Fe(2+)
  Location: Plastid, chloroplast
  Function: Introduces a cis double bond in the acyl chain of an acyl-[acyl-carrier protein].
Member: Acyl-[acyl-carrier-protein] desaturase 7, chloroplastic, gene OsI_28174, UniProt A2YS76, EC 1.14.19.-
  Cofactors: Fe(2+)
  Location: Plastid, chloroplast
  Function: Introduces a cis double bond in the acyl chain of an acyl-[acyl-carrier protein].
Member: Stearoyl-[acyl-carrier-protein] 9-desaturase 2, chloroplastic, gene SSI2, UniProt A2WYF4, EC 1.14.19.2
  octadecanoyl-[ACP] + 2 reduced [2Fe-2S]-[ferredoxin] + O2 + 2 H(+) = (9Z)-octadecenoyl-[ACP] + 2 oxidized [2Fe-2S]-[ferredoxin] + 2 H2O [RHEA:11776]
  Cofactors: Fe(2+)
  Location: Plastid, chloroplast

Pathway: fatty acid metabolism (lipid metabolism) in Oryza sativa subsp. indica (Rice).
